Pathway figure: Plant terpenoids biosynthetic pathways and expression modulation under stresses
Paper: Integrating stress responses and secondary metabolism: the regulatory functions of histone deacetylases in medicinal plants. Yingdie Yang, et al. Front Plant Sci. 2026 May 28;17(NA). PMC13253510, F4

Caption: Plant terpenoids biosynthetic pathways and expression modulation under stresses. The mevalonate and methylerythritol phosphate pathways supply isopentenyl diphosphate and dimethylallyl diphosphate for terpenoid biosynthesis. Stress can activate key enzymes such as 3-hydroxy-3-methylglutaryl-CoA (HMGR), 1-deoxy-D-xylulose-5-phosphate synthase (DXS), 1-deoxy-D-xylulose-5-phosphate reductoisomerase (DXR), geranyl pyrophosphate synthase (GPPS) and farnesyl pyrophosphate synthase (FPPS)
